ANGPT2
Type: protein
Organism: Homo sapiens
Identifier: O15123
Protein name: Angiopoietin-2

Curated causal relations that act on it:
- LMO2 (Rhombotin-2) increases the expression of ANGPT2 by transcriptional regulation (indirect).
  Evidence (PMID 22792348; Homo sapiens): Here, we identified angiopoietin-2 (ang-2), which encodes a major regulator of angiogenesis, as a direct transcriptional target of tal1,lyl1and lmo2. Knockdown of any of the three transcription factors in human blood and lymphatic endothelial cells caused ang-2 mrna and protein down-regulation.
- LYL1 (Protein lyl-1) increases the expression of ANGPT2 by transcriptional regulation (indirect).
  Evidence (PMID 22792348; Homo sapiens): Here, we identified angiopoietin-2 (ang-2), which encodes a major regulator of angiogenesis, as a direct transcriptional target of tal1,lyl1and lmo2. Knockdown of any of the three transcription factors in human blood and lymphatic endothelial cells caused ang-2 mrna and protein down-regulation.
- MECOM (Histone-lysine N-methyltransferase MECOM) increases the expression of ANGPT2 by transcriptional regulation.
  Evidence (PMID 15889140; Mus musculus): We finally observed that the forced expression of Evi1 induced GATA-2 expression in a hematopoietic cell line, EML C1, along with GATA-1, Ang-1, Ang-2 and Tie2
- TAL1 (T-cell acute lymphocytic leukemia protein 1) increases the expression of ANGPT2 by transcriptional regulation (indirect).
  Evidence (PMID 22792348; Homo sapiens): Here, we identified angiopoietin-2 (ang-2), which encodes a major regulator of angiogenesis, as a direct transcriptional target of tal1,lyl1and lmo2. Knockdown of any of the three transcription factors in human blood and lymphatic endothelial cells caused ang-2 mrna and protein down-regulation.